A pathway in Homo sapiens.

Interactions:
- (COL4A1, COL4A2, COL4A3, COL4A4, COL4A5, COL4A6) -> (COL4A1, COL4A2, COL4A3, COL4A4, COL4A5, COL4A6) (dashed line)
- (COL4A1, COL4A2, COL4A3, COL4A4, COL4A5, COL4A6) binds (ITGB1, ITGA1, ITGA2, ITGA3, ITGA4, ITGAV, ITGA6, ITGB2, ITGB3, ITGB4)
- FN1 -> FN1 (dashed line)
- FN1 binds (ITGB1, ITGA1, ITGA2, ITGA3, ITGA4, ITGAV, ITGA6, ITGB2, ITGB3, ITGB4)
- Ca²⁺ [endoplasmic reticulum] -> Ca²⁺
- Ca²⁺ -> Ca²⁺ [mitochondria]
- Ca²⁺ [mitochondria] -> [TCA cycle] [mitochondria]
- Ca²⁺ [mitochondria] -> CYCS [mitochondria] (PMID 28614305)
- CYCS [mitochondria] -> CYCS
- CYCS -> [Apoptosis]
- PDK1 -> (AKT1, AKT3, AKT2)
- PDK1 -> (RPS6KB1, RPS6KB2) (dashed line)
- (AKT1, AKT3, AKT2) -| FOXO1
- (AKT1, AKT3, AKT2) -> [PI3K-Akt signaling pathway]
- (AKT1, AKT3, AKT2) -> MDM2 (PMID 26358421)
- (AKT1, AKT3, AKT2) -> NF-KB (NFKB1) (PMID 26078352)
- (AKT1, AKT3, AKT2) -| (TSC1, TSC2)
- (AKT1, AKT3, AKT2) -| CDKN1A [nucleus] (PMID 27282309)
- FOXO1 -> Cell growth
- MDM2 -| P21 (CDKN1A) (PMID 26358421)
- MDM2 -> (AKT1, AKT3, AKT2) (PMID 26358421)
- MDM2 -> MDM2 [nucleus] (dashed line; PMID 26358421)
- P21 (CDKN1A) -> Growth arrest (PMID 26358421)
- MDM2 [nucleus] -| TP53 [nucleus] (PMID 26358421, 27282309)
- MDM2 [nucleus] -> HIF1A [nucleus] (PMID 26358421)
- TP53 [nucleus] drives transcription or translation of (PUMA (BBC3), DR5 (WDR5), P21 (CDKN1A), BAX) (PMID 26358421)
- TP53 [nucleus] -| (BCL2, MCL1 (ADAMTSL4-AS1), BCLXL (BCL2)) (PMID 26358421)
- TP53 [nucleus] -> MDM2 [nucleus] (PMID 27282309)
- TP53 [nucleus] -> CDKN1A [nucleus] (PMID 27282309)
- (PUMA (BBC3), DR5 (WDR5), P21 (CDKN1A), BAX) -> [Apoptosis] (PMID 26358421)
- (BCL2, MCL1 (ADAMTSL4-AS1), BCLXL (BCL2)) -| mitochondria (PMID 26358421)
- mitochondria -> [Apoptosis] (PMID 26358421)
- CDKN1A [nucleus] -| CNNE1 (CCNE1) [nucleus] (PMID 27282309)
- CDKN1A [nucleus] -| CCND1 [nucleus] (PMID 27282309)
- (TSC1, TSC2) -> RHEB
- RHEB -> PRAS40 (AKT1S1):TEL2 (TELO2):TTI1:MLST8:DEPTOR:MTOR:RPTOR complex
- PRAS40 (AKT1S1):TEL2 (TELO2):TTI1:MLST8:DEPTOR:MTOR:RPTOR complex -> (RPS6KB1, RPS6KB2)
- PRAS40 (AKT1S1):TEL2 (TELO2):TTI1:MLST8:DEPTOR:MTOR:RPTOR complex -> 4E-BP (EIF4EBP1) [nucleus]
- (RPS6KB1, RPS6KB2) -> RPS6 [nucleus]
- (RPS6KB1, RPS6KB2) -> EIF4B [nucleus]
- 4E-BP (EIF4EBP1) [nucleus] -> EIF4 (EIF4G1) [nucleus]
- EIF4 (EIF4G1) [nucleus] -> Transcription [nucleus]
- (LAMA1, LAMC1, LAMA2, LAMA3, LAMA4, LAMA5, LAMB1, LAMB2, LAMB3, LAMC2, LAMC3) -> (LAMA1, LAMC1, LAMA2, LAMA3, LAMA4, LAMA5, LAMB1, LAMB2, LAMB3, LAMC2, LAMC3) (dashed line)
- (LAMA1, LAMC1, LAMA2, LAMA3, LAMA4, LAMA5, LAMB1, LAMB2, LAMB3, LAMC2, LAMC3) binds (ITGB1, ITGA1, ITGA2, ITGA3, ITGA4, ITGAV, ITGA6, ITGB2, ITGB3, ITGB4)
- DNA-damage [nucleus] -> ATM [nucleus] (PMID 27282309)
- DNA-damage [nucleus] -> TP53 [nucleus] (PMID 27282309)
- ATM [nucleus] -> BAP1 [nucleus] (PMID 27282309, 33462414)
- ATM [nucleus] -> TP53 [nucleus] (PMID 27282309)
- ATM [nucleus] -| MDM2 [nucleus] (PMID 27282309)
- BAP1 [nucleus] -> ITPR3 [endoplasmic reticulum] (Stabilisation of ITPR3 through deubiquitination; PMID 31283845, 28614305, 34226685, 33462414)
- BAP1 [nucleus] -> MCL1 (ADAMTSL4-AS1) [nucleus]
- BAP1 [nucleus] -> BCL2 [nucleus] (PMID 33462414)
- BAP1 [nucleus] -> BARD1 [nucleus] (PMID 27282309, 34226685, 23550303)
- BAP1 [nucleus] -| (DDIT3, ATF3) (PMID 33462414)
- BAP1 [nucleus] binds ASXL1 [nucleus] (PMID 23550303)
- BAP1 [nucleus] -> [Histone modifications] [nucleus] (PMID 34226685)
- BAP1 [nucleus] -> KDM6A [nucleus]
- BAP1 [nucleus] -> KMT2C [nucleus] (PMID 33462414)
- BAP1 [nucleus] -> HCFC1 [nucleus] (PMID 21484256, 33462414)
- BAP1 [nucleus] binds YY1:HCFC1 complex (PMID 23550303, 33462414)
- BAP1 [nucleus] binds OGT:HCFC1 complex (PMID 23550303, 33462414)
- BARD1 [nucleus] -> BARD1:BRCA1 complex (promoted by BRCA1 [nucleus])
- BARD1:BRCA1 complex -> [DNA repair] [nucleus]
- (DDIT3, ATF3) -> [Unfolded protein response] [nucleus]
- ASXL1 [nucleus] -> [Histone modifications] [nucleus] (PMID 23550303)
- KDM6A [nucleus] -> [Histone modifications] [nucleus]
- KMT2C [nucleus] -> [Histone modifications] [nucleus] (PMID 33462414)
- HCFC1 [nucleus] stimulates E2F1 [nucleus] (PMID 21484256)
- E2F1 [nucleus] -> [Cell cycle] [nucleus] (PMID 27282309)
- YY1:HCFC1 complex stimulates E2F1 [nucleus] (PMID 33462414)
- OGT:HCFC1 complex -> PPARGC1A [nucleus] (PMID 23550303)
- OGT:HCFC1 complex stimulates E2F1 [nucleus] (PMID 33462414)
- PPARGC1A [nucleus] -> [Gluconeogenesis] [nucleus] (PMID 23550303)
- (SETD2, SETD5, SETDB1) -> [Histone modifications] [nucleus] (PMID 31283845)
- HMGB1 [nucleus] -> HMGB1 (dashed line)
- HMGB1 [nucleus] -> HMGB1 [nucleus] (dashed line)
- HMGB1 -> RAGE (AGER)
- RAGE (AGER) -| PRAS40 (AKT1S1):TEL2 (TELO2):TTI1:MLST8:DEPTOR:MTOR:RPTOR complex
- PRAS40 (AKT1S1):TEL2 (TELO2):TTI1:MLST8:DEPTOR:MTOR:RPTOR complex -> (ATG13, ULK1, FIP200 (RB1CC1))
- (ATG13, ULK1, FIP200 (RB1CC1)) -> BECLIN1 (BECN1)
- BECLIN1 (BECN1) -> [Autophagy]
- HMGB1 [nucleus] -> BECLIN1 (BECN1)
- (EFNA1, FGF1, FGF11, FGF10, EFNA2, EGF, FGF12, CSF1, ANGPT4, ANGPT2, ANGPT1, VEGFA, EFNA3, EFNA4, EFNA5, FGF14, FGF5, FGF19, FGF17, FGF18, FGF2, FGF3, FGF4, FGF6, FGF7, FGF8, FGF9, VEGFD, HGF, IGF1, IGF2, INS, KITLG, FLT3LG, VEGFC, VEGFB, PDGFB, PGF, PDGFA, NGF, PDGFC, FGF21, FGF23, FGF22, PDGFD, FGF20, FGF13, NTF3, NTF4, BDNF, TGFA) binds (FGFR2, KDR, INSR, FGFR3, IGF1R, KIT, FGFR1, EPHA2, EGFR, CSF1R, FGFR4, FLT1, FLT4, NGFR, MET, PDGFRA, PDGFRB, TEK, FLT3, NTRK1, NTRK2)
- glucose -> glucose (dashed line)
- RBBP4:SUZ12:EED:EZH2 complex -> [Histone modifications] [nucleus] (PMID 30642555)
- MDM4 [nucleus] -| TP53 [nucleus]
- Tryptophan -> Tryptophan (dashed line)
- Tryptophan => Kynurenine (catalysed by IDO1)
- ULK2 -| PRAS40 (AKT1S1):TEL2 (TELO2):TTI1:MLST8:DEPTOR:MTOR:RPTOR complex
- CUL1 [nucleus] -| CNNE1 (CCNE1):CDK2 complex (PMID 27282309)
- GABPA -> TERT [nucleus] (PMID 32768523)
- TERT [nucleus] -> Metastasis Angiogenesis DNA methylation Genetic aberrations Cell survival & growth Replicative immortality [nucleus] (PMID 31285550)
- (MYC, MAX, MAD1 (MAD1L1)) -> TERT [nucleus] (PMID 31285550)
- CDKN2A [nucleus] drives transcription or translation of p14ARF (CDKN2A) [nucleus]
- CDKN2A [nucleus] drives transcription or translation of p16INK4A (CDKN2A) [nucleus]
- p14ARF (CDKN2A) [nucleus] -| MDM2 [nucleus] (PMID 27282309)
- p16INK4A (CDKN2A) [nucleus] -| CDK4:CCND1 complex (PMID 27282309)
- RING1:PHC1:BMI1:RNF2 complex -> [Histone modifications] [nucleus]
- Arginine -> Arginine (dashed line)
- NF-KB (NFKB1) -> TERT [nucleus] (PMID 33232793)
- (SP1, STAT (STAT1), AP2 (FABP4)) -> TERT [nucleus] (PMID 33329574)
- FAK (PTK2):SRC complex -> (PIK3CA, PIK3CB, PIK3CD, PIK3CG) (PMID 32882916)
- FAK (PTK2):SRC complex -> RAS (HRAS) (PMID 32882916)
- RAS (HRAS) -> RAS (HRAS)
- MAP2K1 -> ERK2 (MAPK1) (PMID 23395095)
- ERK2 (MAPK1) -> c-fos (PMID 23395095)
- ERK2 (MAPK1) -> fra-1 (FOSL1) [nucleus] (PMID 23395095)
- fra-1 (FOSL1) [nucleus] -> AP-1 dependent genes/Repair genes [nucleus] (PMID 23395095)
- (TGFB1, CXCL12, IL6, FGF2) -> Cancer-associated fibroblasts (dashed line; PMID 31867277)
- Cancer-associated fibroblasts -> (PDGFA, PDGFB, PDGFC, PDGFD) (PMID 31867277)
- Cancer-associated fibroblasts -> (CCL2, TGFB1, IL6) (PMID 31867277, 34073720)
- Cancer-associated fibroblasts -> (VEGFA, VEGFB, VEGFC, VEGFD) (PMID 31867277)
- Cancer-associated fibroblasts -> HGF (PMID 31867277)
- Cancer-associated fibroblasts -> CTGF (CCN2) (PMID 34073720)
- (PDGFA, PDGFB, PDGFC, PDGFD) binds (PDGFRA, PDGFRB) (PMID 31867277)
- (VEGFA, VEGFB, VEGFC, VEGFD) -> [Angiogenesis] (PMID 31867277)
- HGF binds MET (PMID 31867277)
- (CTBP1, CTBP2) -| (TCF7L1, TCF7, LEF1, TCF7L2, CTNNB1) (PMID 15686623)
- (TCF7L1, TCF7, LEF1, TCF7L2, CTNNB1) drives transcription or translation of (PLAU, CCND1, JUN, CCND3, FOSL1, MYC, CCND2) (PMID 15686623)
- (PLAU, CCND1, JUN, CCND3, FOSL1, MYC, CCND2) -> Cell growth, differentiation [nucleus]
- GTP:RAS (HRAS) complex -> RAF (RAF1) (PMID 23395095)
- RAF (RAF1) -> (MAP2K1, MAP2K2) (PMID 23395095)
- (MAP2K1, MAP2K2) -> (ERK1 (MAPK3), ERK2 (MAPK1)) (PMID 23395095, 32882916)
- (ERK1 (MAPK3), ERK2 (MAPK1)) -> MNK; RSK (RPS6KA1, RPS6KA5, MKNK1, MKNK2, RPS6KA3, RPS6KB1, RPS6KB2)
- (ERK1 (MAPK3), ERK2 (MAPK1)) -> Cyclin D (CCND1) [nucleus] (PMID 32882916)
- MNK; RSK (RPS6KA1, RPS6KA5, MKNK1, MKNK2, RPS6KA3, RPS6KB1, RPS6KB2) -> Transcription [nucleus]
- (VEGFA, VEGFB, VEGFC, VEGFD) -> (VEGFA, VEGFB, VEGFC, VEGFD) (dashed line; PMID 28740119)
- EGFR -> (PIK3CA, PIK3CB, PIK3CD, PIK3CG)
- EGFR -> RAS (HRAS)
- EGFR -> JAK (JAK1)
- JAK (JAK1) -> STAT (STAT1) (PMID 26078352)
- STAT (STAT1) -> Cell survival (PMID 26078352)
- PRKAB2:PRKAB1:PRKAA2:PRKAG1:PRKAA1:PRKAG2:PRKAG3 complex -| YAP (YAP1):WWTR1 complex (PMID 29565815)
- YAP (YAP1):WWTR1 complex binds (TEAD1, TEAD2, TEAD3, TEAD4)
- (TEAD1, TEAD2, TEAD3, TEAD4) -> (PLCB4, CCND1, FOXM1, CTGF (CCN2)) (PMID 29565815)
- (PLCB4, CCND1, FOXM1, CTGF (CCN2)) -> Tumorigenesis & Proliferation [nucleus]
- VGLL4 [nucleus] -| (TEAD1, TEAD2, TEAD3, TEAD4) (PMID 29565815)
- (CSF1, CCL2, IL10, CCL4, CXCL5, CXCL12, TGFB1, IL34) -> Tumor-associated macrophages (dashed line)
- Tumor-associated macrophages -> Collagenolysis
- Tumor-associated macrophages -> Phagocytosis
- Tumor-associated macrophages -> (IL10, prostaglandin E2) (dashed line)
- Collagenolysis -> Collagenolysis
- Phagocytosis -> Phagocytosis
- (IL10, prostaglandin E2) -> T-Lymphocytes (dashed line)
- CTNNB1 -> (TCF7L1, TCF7, LEF1, TCF7L2, CTNNB1) (inhibited by CHD8 [nucleus], SOX17 [nucleus]; dashed line; PMID 15686623)
- CTNNB1 -> CTNNB1 {P at Ser37, P at Ser33, P at Thr41} (catalysed by GSK3B; PMID 15686623)
- CTNNB1 {P at Ser37, P at Ser33, P at Thr41} -> [Wnt signaling] (dashed line)
- CTNNB1 {P at Ser37, P at Ser33, P at Thr41} -> CTNNB1 {P at Ser37, Ub, P at Thr41, P at Ser33} (PMID 15686623)
- CTNNB1 {P at Ser37, Ub, P at Thr41, P at Ser33} -> [26S Proteasome Degradation]
- (ACTA2, ACTA1, ACTB, ACTC1, ACTG1, ACTG2) -| LATS1:LATS2 complex (PMID 29565815)
- LATS1:LATS2 complex -| YAP (YAP1):WWTR1 complex (promoted by NF2; PMID 30101371)
- LATS1:LATS2 complex -> 2x14-3-3 (YWHAB):YAP (YAP1):WWTR1 complex
- 2x14-3-3 (YWHAB):YAP (YAP1):WWTR1 complex -> Degradation (inhibited by CDK7; PMID 32882916)
- (CCL5, CD47) -> Tumor-associated macrophages (dashed line)
- (PD-L1 (CD274), LGALS9, CXCL10, CXCL5, CXCL12, TGFB1) -> T-Lymphocytes (dashed line)
- (MINK1, TNIK, MAP4K1, MAP4K2, MAP4K4, MAP4K3) -> LATS1:LATS2 complex
- (MINK1, TNIK, MAP4K1, MAP4K2, MAP4K4, MAP4K3) -> STK38L:NDRG1 complex
- MST1 -> LATS1:LATS2 complex (PMID 32882916)
- AMOT -> SAV1:MST1:STK3 complex (dashed line)
- SAV1:MST1:STK3 complex -> STK38L:NDRG1 complex
- SAV1:MST1:STK3 complex -| LIN28B (PMID 29565815)
- LIN28B -| let-7 (MIRLET7B) (PMID 29565815)
- let-7 (MIRLET7B) -| (MYC, RAS (HRAS)) (PMID 29565815)
- CXXC4 -| (DVL3, DVL2, DVL1) (PMID 15686623)
- (DVL3, DVL2, DVL1) -| (GSK3B, APC, AXIN1) (PMID 15686623)
- KIBRA (WWC1) -> SAV1:MST1:STK3 complex
- (CSF2, VEGFA, VEGFB, VEGFC, VEGFD, CXCL5, CXCL1, IL6, CXCL12, CSF3) -> Myeloid-Derived Suppressor Cells (dashed line)
- Myeloid-Derived Suppressor Cells -> (PD-L1 (CD274), ROS) (dashed line)
- (PD-L1 (CD274), ROS) -> T-Lymphocytes (dashed line)
- SENP2 -| (DVL3, DVL2, DVL1) (PMID 15686623)
- AJUBA -| SAV1:MST1:STK3 complex
- CASPASE-1 (CASP1) -> IL-1B (IL1B)
- CASPASE-1 (CASP1) -> HMGB1
- IL-1B (IL1B) -> IL-1B (IL1B) (dashed line)
- IL-1B (IL1B) -> Other chemokines/ cytokines
- Other chemokines/ cytokines -> Chronic inflammation, proliferation, angiogenesis, resistance to apoptosis
- Chronic inflammation, proliferation, angiogenesis, resistance to apoptosis -> MM
- MM -> MM (promoted by TAMs)
- HMGB1 -> Chronic inflammation, proliferation, angiogenesis, resistance to apoptosis
- (RASSF1, RASSF4, RASSF3, RASSF2, RASSF7, RASSF6, RASSF5) -> SAV1:MST1:STK3 complex (PMID 24607545, 28327630)
- (ROS, RNS) -> MEK5 (MAP2K5) (PMID 23395095)
- (ROS, RNS) -> NLRP3
- MEK5 (MAP2K5) -> ERK5 (MAPK7) (PMID 23395095)
- ERK5 (MAPK7) -> c-jun [nucleus] (PMID 23395095)
- NLRP3 -> Pro IL-1B (IL1B)
- Pro IL-1B (IL1B) -> IL-1B (IL1B)
- Chemokines, Cytokines, Pro-angiogenic factors -> Chemokines, Cytokines, Pro-angiogenic factors (dashed line)
- Chemokines, Cytokines, Pro-angiogenic factors -> Chronic inflammation, proliferation, angiogenesis, resistance to apoptosis
- KREMEN1 -| (LRP5, LRP6) (PMID 15686623)
- CD44 -| NF2 (PMID 30073421)
- NF2 -| PRAS40 (AKT1S1):TEL2 (TELO2):TTI1:MLST8:DEPTOR:MTOR:RPTOR complex (PMID 27282309)
- NF2 -> SAV1:MST1:STK3 complex
- Integrins -> (MMP9, MMP2) (PMID 26078352)
- Integrins -> (PDGF (PDGFA), VEGF (VEGFA), PIGF) (PMID 26078352)
- Integrins => RNS (PMID 26078352)
- (MMP9, MMP2) -> [Cell migration] (PMID 26078352)
- (PDGF (PDGFA), VEGF (VEGFA), PIGF) -> [Angiogenesis] (PMID 26078352)
- Inflammatory cytokines, cellular stresses -> MEKK; ASK; MLK (MAP3K5, MAP3K9, MAP3K1, MAP3K2, MAP3K3, MAP3K4, MAP3K6, MAP3K10, MAP3K11)
- Inflammatory cytokines, cellular stresses -> [MAPK signaling pathway]
- MEKK; ASK; MLK (MAP3K5, MAP3K9, MAP3K1, MAP3K2, MAP3K3, MAP3K4, MAP3K6, MAP3K10, MAP3K11) -> (MAP2K6, MAP2K3)
- MEKK; ASK; MLK (MAP3K5, MAP3K9, MAP3K1, MAP3K2, MAP3K3, MAP3K4, MAP3K6, MAP3K10, MAP3K11) -> (MAP2K4, MAP2K7)
- (MAP2K6, MAP2K3) -> MAPK14
- MAPK14 -> (MEF2D, ATF2, STAT1, CREB1, RPS6KA5, ELK1, MAX, HMGN1, DDIT3, MYC) (dashed line)
- MAPK14 -> MNK; MK (MKNK1, MAPKAPK2, MKNK2) (dashed line)
- (MAP2K4, MAP2K7) -> (MAPK8, MAPK9, MAPK10)
- (MAPK8, MAPK9, MAPK10) -> MAPKAPK2 [nucleus] (dashed line)
- (CDH5, CDH1, CDH10, CDH17, CDH9, CDH16, CDH6, CDH13, CDH20, CDH2, CDH19, CDH22, CDH8, CDH24, CDH18, CDH12, CDH7, CDH15, CDH11, CDH3, CDH4) -> NF2
- HGF binds MET (PMID 12612292)
- MET stimulates MMP3 (PMID 12612292)
- MET stimulates MMP9 (PMID 12612292)
- AREG binds EGFR (PMID 12612292)
- EGFR stimulates MMP3 (PMID 12612292)
- EGFR stimulates MMP9 (PMID 12612292)
- (DKK2, DKK4, DKK1) -| (LRP5, LRP6) (PMID 15686623)
- SOST -| (LRP5, LRP6) (PMID 15686623)
- IGF2 binds IGF1R (PMID 12612292)
- IGF1R stimulates MMP3 (PMID 12612292)
- IGF1R stimulates MMP9 (PMID 12612292)
- IGF1 binds IGF1R (PMID 12612292)
- BTC binds EGFR (PMID 12612292)
- KITLG binds KIT (PMID 12612292)
- KIT stimulates MMP3 (PMID 12612292)
- WIF1 -| Frizzled Ligands (WNT3A, WNT7A, WNT11, WNT1, WNT5B, WNT2, WNT2B, WNT6, WNT5A, WNT16, WNT4, WNT3, WNT10B, WNT7B, WNT10A) (PMID 15686623)
- Frizzled Ligands (WNT3A, WNT7A, WNT11, WNT1, WNT5B, WNT2, WNT2B, WNT6, WNT5A, WNT16, WNT4, WNT3, WNT10B, WNT7B, WNT10A) -> (FZD3, FZD8, FZD10, FZD7, FZD4 (SFRP4), FZD1, FZD6, FZD5, FZD9, FZD2) (inhibited by SERPINF1, (SFRP1, SFRP2, SFRP4, SFRP5); PMID 15686623)
- (FZD3, FZD8, FZD10, FZD7, FZD4 (SFRP4), FZD1, FZD6, FZD5, FZD9, FZD2) -> (DVL3, DVL2, DVL1) (inhibited by 14-3-3 (YWHAB):WWTR1 complex; PMID 15686623)
- FGF1 binds (FGFR1, FGFR2, FGFR3, FGFR4) (PMID 24780002)
- (FGFR1, FGFR2, FGFR3, FGFR4) stimulates MMP3 (PMID 12612292)
- (FGFR1, FGFR2, FGFR3, FGFR4) stimulates MMP9 (PMID 12612292)
- FGF2 binds (FGFR1, FGFR2, FGFR3, FGFR4) (PMID 24780002)
- HBEGF binds EGFR (PMID 12612292)
- TGFA binds EGFR (PMID 12612292)
- Stiff and fibronectin rich ECM -> (ITGB1, ITGA1, ITGA2, ITGA3, ITGA4, ITGAV, ITGA6)
- (ITGB1, ITGA1, ITGA2, ITGA3, ITGA4, ITGAV, ITGA6) -> SRC [nucleus] (inhibited by (CTNNA1, CTNNA2, CTNNA3); PMID 30101371)
- (ITGB1, ITGA1, ITGA2, ITGA3, ITGA4, ITGAV, ITGA6) -> (PAK1, PAK2, PAK3, PAK4, PAK5, PAK6 (BUB1B-PAK6)) (PMID 30101371)
- (ITGB1, ITGA1, ITGA2, ITGA3, ITGA4, ITGAV, ITGA6) -> (MAPK8, MAPK9, MAPK10) (PMID 30101371)
- SRC [nucleus] -> YAP (YAP1):WWTR1 complex (PMID 30101371)
- (PAK1, PAK2, PAK3, PAK4, PAK5, PAK6 (BUB1B-PAK6)) -| NF2 (PMID 30101371)
- (MAPK8, MAPK9, MAPK10) -> LIMD1
- LIMD1 -| LATS1:LATS2 complex (PMID 30101371)
- NOTUM -| Frizzled Ligands (WNT3A, WNT7A, WNT11, WNT1, WNT5B, WNT2, WNT2B, WNT6, WNT5A, WNT16, WNT4, WNT3, WNT10B, WNT7B, WNT10A) (PMID 15686623)
- PORCN -> Frizzled Ligands (WNT3A, WNT7A, WNT11, WNT1, WNT5B, WNT2, WNT2B, WNT6, WNT5A, WNT16, WNT4, WNT3, WNT10B, WNT7B, WNT10A) (PMID 15686623)
- EGF binds EGFR (PMID 12612292)
- CER1 -| Frizzled Ligands (WNT3A, WNT7A, WNT11, WNT1, WNT5B, WNT2, WNT2B, WNT6, WNT5A, WNT16, WNT4, WNT3, WNT10B, WNT7B, WNT10A) (PMID 15686623)
- PIP3 -> (AKT1, AKT3, AKT2)
- PIP3 -> PIP2 (inhibited by PTEN)
- PIP2 -> PIP3 (catalysed by (PIK3CA, PIK3CB, PIK3CD, PIK3CG))
- E2F1:PRB1 complex -> PRB1 [nucleus] (promoted by CNNE1 (CCNE1):CDK2 complex, CDK4:CCND1 complex; PMID 27282309)
- PRB1 [nucleus] -> E2F1:PRB1 complex (PMID 27282309)

Also drawn, without a connecting line: (BAX, BAK (BAK1)); (FRAT1, FRAT2); (CSNK1A1, CSNK1A1L); MCU [mitochondria]; SLC2A1; SHC (SHC1); GRB2; SOS (SOS1); BTRC; CSNK1E; MMP2; MMP14

Genes and proteins (436): TCF7L1, TCF7, YWHAB, ASXL1, CCN2, TGFB1, RBBP4, MAPK8, MYC, PLCB4, KDM6A, PORCN, CSF2, SUZ12, CD274, RASSF1, DKK2, RING1, AREG, ITGB1, BARD1, ITGA1, CXCL12, PHC1, TGFA, SOST, PDGFRA, RASSF4, BTC, HCFC1, KMT2C, ACTA2, FGF2, BAG2, DDIT3, RASSF3, ITPR3, EED, IGF1, IDO1, VGLL4, CYCS, CCND1, FGF1, MCU, HGF, MIRLET7B, LAMA1, WIF1, LGALS9, VEGFA, RASSF2, EZH2, CER1, RASSF7, RAF1, ACTA1, FN1, IGF1R, ATF3, SLC3A2, COL4A1, PPARGC1A, NOTUM, DKK4, BMI1, IL6, FOXM1, DKK1, LAMC1, MDM4, SERPINF1, SPARC, ACTB, CSF1, LIMD1, RASSF6, FGFR1, SLC2A1, CCL2, IL10, CTNNA1, CD44, MET, RASSF5, LIN28B, YY1, KITLG, RNF2, HBEGF, KIT, EGFR, BRCA1, CDK4, TP53, BCL2, CDKN2A, BAX, AGER, CCNE1, HIF1A, ADAMTSL4-AS1, MMP9, CDK7, PDK1, MAP3K5, NF2, HRAS, NFKB1, MAP2K5, GRB2, TSC1, CUL1, ATM, STAT1, SP1, MAPK14, SHC1, SAV1, MAPK1, LATS1, ATG13, JAK1, CDKN1A, CDK2, SETD2, ULK2, HMGB1, MMP2, MAP2K4, E2F1, LATS2, PDGFA, BTRC, MAX, WWC1, GABPA, IL1B, FOXO1, BBC3, MST1, MAPK3, EIF4G1, JUN, NLRP3, PTK2, RHEB, MDM2, AJUBA, SETD5, RPS6KA1, MAP2K1, MAP3K9, PIGF, FOSL1, TEAD1, TSC2, CASP1, AMOT, WDR5, EIF4EBP1, SRC, BAP1, PTEN, MAPK7, MAP2K6, TERT, BECN1, BAK1, ULK1, SETDB1, MAD1L1, PRB1, SOS1, FABP4, RB1CC1, MKNK1, MAPKAPK2, YAP1, WWTR1, AKT1S1, TELO2, TTI1, MLST8, DEPTOR, MTOR, PAK1, PAK2, PAK3, PAK4, PAK5, BUB1B-PAK6, VEGFB, VEGFC, VEGFD, PDGFB, PDGFC, PDGFD, MMP3, MMP14, EGF, FGFR2, FGFR3, FGFR4, IGF2, PDGFRB, COL4A2, COL4A3, COL4A4, COL4A5, COL4A6, LAMA2, LAMA3, LAMA4, LAMA5, LAMB1, LAMB2, LAMB3, LAMC2, LAMC3, ITGA2, ITGA3, ITGA4, ITGAV, ITGA6, ITGB2, ITGB3, ITGB4, CCL4, CXCL10, CXCL5, SLC7A5, IL34, CXCL1, CSF3, CDH5, CDH1, CDH10, CDH17, CDH9, CDH16, CDH6, CDH13, CDH20, CDH2, CDH19, CDH22, CDH8, CDH24, CDH18, CDH12, CDH7, CDH15, CDH11, CDH3, CDH4, PRKAB2, PRKAB1, PRKAA2, PRKAG1, PRKAA1, PRKAG2, PRKAG3, KDR, INSR, EPHA2, CSF1R, FLT1, FLT4, NGFR, TEK, FLT3, NTRK1, NTRK2, MOB1A, EFNA1, FGF11, FGF10, EFNA2, FGF12, ANGPT4, ANGPT2, ANGPT1, EFNA3, EFNA4, EFNA5, FGF14, FGF5, FGF19, FGF17, FGF18, FGF3, FGF4, FGF6, FGF7, FGF8, FGF9, INS, FLT3LG, PGF, NGF, FGF21, FGF23, FGF22, FGF20, FGF13, NTF3, NTF4, BDNF, CCL5, CD47, ACTC1, ACTG1, ACTG2, CTNNA2, CTNNA3, MOB1B, TEAD2, TEAD3, TEAD4, STK3, MAPK9, MAPK10, MINK1, TNIK, MAP4K1, MAP4K2, MAP4K4, MAP4K3, STK38L, NDRG1, FZD3, FZD8, FZD10, FZD7, SFRP4, FZD1, FZD6, FZD5, FZD9, FZD2, SFRP1, SFRP2, SFRP5, WNT3A, WNT7A, WNT11, WNT1, WNT5B, WNT2, WNT2B, WNT6, WNT5A, WNT16, WNT4, WNT3, WNT10B, WNT7B, WNT10A, ROR1, RYK, ROR2, LRP5, LRP6, KREMEN1, FRAT1, GSK3B, CSNK2B, APC, CSNK1E, CTNNB1, CSNK1A1, CSNK2A1, AXIN1, CSNK1A1L, CSNK2A3, CSNK2A2, FRAT2, CXXC4, SENP2, DVL3, DVL2, DVL1, LEF1, TCF7L2, CHD8, SOX17, CTBP1, CTBP2, PLAU, CCND3, CCND2, PIK3CA, PIK3CB, PIK3CD, RPS6KB1, RPS6KB2, EIF4B, RPS6, PIK3CG, AKT1, AKT3, AKT2, MAP2K2, MAP2K7, MAP2K3, MAP3K1, MAP3K2, MAP3K3, MAP3K4, MAP3K6, MAP3K10, MAP3K11, MEF2D, ATF2, CREB1, RPS6KA5, ELK1, HMGN1, MKNK2, RPS6KA3, RPTOR, CIT, TNNT1, ADAMTS1, MAD2L1, UHRF1, PRSS23, KIF23, PODXL, TRAF2, MDK, SELE,
CTHRC1, DSC3, OGT

Metabolites: Ca²⁺, glucose, PIP3, ROS, c-fos, GDP, PIP2, RNS, GTP, Arginine, Tryptophan, Kynurenine, prostaglandin E2

Pathway name: Pleural mesothelioma
Organism: Homo sapiens. WikiPathways WP5087.
Classified as: malignant pleural mesothelioma; mesothelial cell; altered autophagy pathway; mesothelial cell of pleura; disease pathway

Pleural mesothelioma (PM) is a rare type of cancer affecting the mesothelial cells of the lungs. 80% of the patients have been exposed to asbestos before being diagnosed, but only 5% of the people exposed to asbestos develop mesothelioma.  
Through a literature study and community workshop, several pathways have been identified to contribute to the development of the disease, which are captured in this PM pathway. Frequently mutated genes are highlighted in bold, where red nodes indicate tumor suppressor genes, and yellow indicates oncogenes. 
This pathway has been published in Frontiers in Oncology. 

Protein phosphorylation sites were added based on information from PhosphoSitePlus (R).

Linked pathways: Unfolded protein response; TCA cycle; Histone modifications; DNA repair; Cell cycle; Angiogenesis; Apoptosis; Wnt signaling; Autophagy; Cell migration; MAPK signaling pathway; 26S Proteasome Degradation; PI3K-Akt signaling pathway; JAK/STAT pathway; Gluconeogenesis
Diagram labels: Autophagy; Mesothelial cell; VDAC; Integrins; Legend; cytochrome c; Endoplasmic reticulum; Gene or protein; Laminins; Frequently mutated tumor suppressor gene; Frequently mutated oncogene; RTKs; Growth Factor; Cell survival; Metabolite; Pathway; LAT1; polycomb repressive complex 2 (PRC2); PI3K; Increased protein synthesis + Cell growth; Prognostic markers; polycomb repressive complex 1 (PRC1); Nucleus; AMPK; JNKs; p38; Microenvironment interactions; a-catenin; WNT pathway; Hippo-Merlin signaling; B1-integrin; Cadherins; MAPK pathway; Inflammation; Chemokines/ Cytokines etc.
Notes on components:
- [TCA cycle]: Also known as Krebs or citric acid cycle
- BAP1: The Cancer Genome Atlas Data Portal entry for BAP1: https://portal.gdc.cancer.gov/genes/ENSG00000163930
- BAP1: Onco KnowledgeBase entry for BAP1: https://www.oncokb.org/gene/BAP1
- BAP1: neXtProt entry for BAP1: https://www.nextprot.org/entry/NX_Q92560/
Literature for components:
- MYC: PMID 27507853
- FN1: PMID 31867277, 9378538
- MDM4: PMID 29371938
- SLC2A1: PMID 31867277
- CDKN2A: PMID 12589646
- ULK2: PMID 31283845
- LATS2: PMID 31283845, 27300434
- BAP1: PMID 31283845, 27282309
- TERT: PMID 23975423, 32317288
- NF2: PMID 27300434
- MMP2: PMID 12771921
- MMP9: PMID 12771921
- MMP14: PMID 19753302
- COL4A3: PMID 31867277, 9378538
- FN1: PMID 31867277
- COL4A3: PMID 31867277
- RPTOR: PMID 27507853
References:
- Tallet A et al. (2014) Overexpression and promoter mutation of the TERT gene in malignant pleural mesothelioma. Oncogene. PMID 23975423
- Hylebos M et al. (2016) The Genetic Landscape of Malignant Pleural Mesothelioma: Results from Massively Parallel Sequencing. J Thorac Oncol. PMID 27282309
- Napoli F et al. (2021) Pathological Characterization of Tumor Immune Microenvironment (TIME) in Malignant Pleural Mesothelioma. Cancers (Basel). PMID 34073720
- Yuan X et al. (2020) TERT promoter mutations and GABP transcription factors in carcinogenesis: More foes than friends. Cancer Lett. PMID 32768523
- Zanconato F et al. (2016) YAP/TAZ at the Roots of Cancer. Cancer Cell. PMID 27300434
- Kato S et al. (2016) Genomic Landscape of Malignant Mesotheliomas. Mol Cancer Ther. PMID 27507853
- Yap TA et al. (2017) Novel insights into mesothelioma biology and implications for therapy. Nat Rev Cancer. PMID 28740119
- Urso L et al. (2016) Critical review about MDM2 in cancer: Possible role in malignant mesothelioma and implications for treatment. Crit Rev Oncol Hematol. PMID 26358421
- Bitra A et al. (2017) Rassf Proteins as Modulators of Mst1 Kinase Activity. Sci Rep. PMID 28327630
- Volodko N et al. (2014) RASSF tumor suppressor gene family: biological functions and regulation. FEBS Lett. PMID 24607545
- Cakiroglu E et al. (2020) Genomics and Functional Genomics of Malignant Pleural Mesothelioma. Int J Mol Sci. PMID 32882916
- Masclef L et al. (2021) Roles and mechanisms of BAP1 deubiquitinase in tumor suppression. Cell Death Differ. PMID 33462414
- Coleman SJ et al. (2014) The ins and outs of fibroblast growth factor receptor signalling. Clin Sci (Lond). PMID 24780002
- Carbone M et al. (2019) Mesothelioma: Scientific clues for prevention, diagnosis, and therapy. CA Cancer J Clin. PMID 31283845
- Nusse R (2005) Wnt signaling in disease and in development. Cell Res. PMID 15686623
- Crispi S et al. (2009) Global gene expression profiling of human pleural mesotheliomas: identification of matrix metalloproteinase 14 (MMP-14) as potential tumour target. PLoS One. PMID 19753302
- Mossman BT et al. (2013) New insights into understanding the mechanisms, pathogenesis, and management of malignant mesotheliomas. Am J Pathol. PMID 23395095
- Carbone M et al. (2013) BAP1 and cancer. Nat Rev Cancer. PMID 23550303
- Eletr ZM et al. (2011) An emerging model for BAP1's role in regulating cell cycle progression. Cell Biochem Biophys. PMID 21484256
- Morani F et al. (2021) Identification of Overexpressed Genes in Malignant Pleural Mesothelioma. Int J Mol Sci. PMID 33800494
- Dratwa M et al. (2020) TERT-Regulation and Roles in Cancer Formation. Front Immunol. PMID 33329574
- Chapel DB et al. (2019) Molecular pathways and diagnosis in malignant mesothelioma: A review of the 14th International Conference of the International Mesothelioma Interest Group. Lung Cancer. PMID 30642555
- Illei PB et al. (2003) The use of CDKN2A deletion as a diagnostic marker for malignant mesothelioma in body cavity effusions. Cancer. PMID 12589646
- Liu Z et al. (2003) Regulation of matrix metalloprotease activity in malignant mesothelioma cell lines by growth factors. Thorax. PMID 12612292
- Benedetti S et al. (2015) Reactive oxygen species a double-edged sword for mesothelioma. Oncotarget. PMID 26078352
- Ghareghomi S et al. (2021) Fundamental insights into the interaction between telomerase/TERT and intracellular signaling pathways. Biochimie. PMID 33232793
- Yuan X et al. (2019) Mechanisms underlying the activation of TERT transcription and telomerase activity in human cancer: old actors and new players. Oncogene. PMID 31285550
- Pirker C et al. (2020) Telomerase Reverse Transcriptase Promoter Mutations Identify a Genomically Defined and Highly Aggressive Human Pleural Mesothelioma Subgroup. Clin Cancer Res. PMID 32317288
- Chu GJ et al. (2019) The Immune Microenvironment in Mesothelioma: Mechanisms of Resistance to Immunotherapy. Front Oncol. PMID 31867277
- Hylebos M et al. (2017) Large-scale copy number analysis reveals variations in genes not previously associated with malignant pleural mesothelioma. Oncotarget. PMID 29371938
- Whitson BA et al. (2006) Molecular pathways in malignant pleural mesothelioma. Cancer Lett. PMID 16216411
- Edwards JG et al. (2003) Matrix metalloproteinases 2 and 9 (gelatinases A and B) expression in malignant mesothelioma and benign pleura. Br J Cancer. PMID 12771921
- Sekido Y (2018) Targeting the Hippo Pathway Is a New Potential Therapeutic Modality for Malignant Mesothelioma. Cancers (Basel). PMID 29565815
- Dobrokhotov O et al. (2018) Mechanoregulation and pathology of YAP/TAZ via Hippo and non-Hippo mechanisms. Clin Transl Med. PMID 30101371
- Obacz J et al. (2021) Biological basis for novel mesothelioma therapies. Br J Cancer. PMID 34226685
- Klominek J et al. (1997) Differential motile response of human malignant mesothelioma cells to fibronectin, laminin and collagen type IV: the role of beta1 integrins. Int J Cancer. PMID 9378538
- Bononi A et al. (2017) BAP1 regulates IP3R3-mediated Ca2+ flux to mitochondria suppressing cell transformation. Nature. PMID 28614305
- Marie-Claude Jaurand et al. (2015) Biomolecular Pathways and Malignant Pleural Mesothelioma Malignant Pleural Mesothelioma: Present Status and Future Directions. DOI 10.2174/9781681081946116010017
- Liu XL et al. (2018) The hippo pathway provides novel insights into lung cancer and mesothelioma treatment. J Cancer Res Clin Oncol. PMID 30073421